1-Haloalkanes (cpd21778) in ModelSEED biochemistry

formula CH2R2, charge 0; SMILES *C*

Synonyms: a 1-haloalkane

MetaCyc 1-Haloalkanes

Consumed in:
- H2O + 1-Haloalkanes <=> Halides + Primary-Alcohols (rxn19882, EC 3.8.1.5)
- H2O + 1-Haloalkanes <=> H+ + Halide + Primary-Alcohols (rxn47154)